L-leucine biosynthesis in Solidesulfovibrio magneticus (strain ATCC 700980 / DSM 13731 / RS-1) (Desulfovibrio magneticus)

Class: Amino-acid biosynthesis

Sub-pathway: L-leucine from 3-methyl-2-oxobutanoate
Step 1 of 4: 2-isopropylmalate synthase, gene leuA (DMR_15980), UniProt C4XPA8, EC 2.3.3.13
  3-methyl-2-oxobutanoate + acetyl-CoA + H2O = (2S)-2-isopropylmalate + CoA + H(+) [RHEA:21524]
  Cofactors: Mn(2+)
  Location: Cytoplasm
  Function: Catalyzes the condensation of the acetyl group of acetyl-CoA with 3-methyl-2-oxobutanoate (2-ketoisovalerate) to form 3-carboxy-3-hydroxy-4-methylpentanoate (2-isopropylmalate).
  Evidence for the pathway: by sequence model
